Reaction: 3 hydroxy 5Z tetradecenic acid (MNXM1092470) [side 1] = 3 hydroxy 5Z tetradecenic acid (MNXM1092470) [side 2]
Mass and charge balanced. Transport between compartments.
Compounds:
- 3 hydroxy 5Z tetradecenic acid (MNXM1092470; biggM:R_3htd5e)

The same reaction in each source database:
- BiGG: 3 hydroxy  5Z  tetradecenic acid [model boundary] = 3 hydroxy  5Z  tetradecenic acid [extracellular]
- BiGG: 3 hydroxy  5Z  tetradecenic acid [extracellular] = 3 hydroxy  5Z  tetradecenic acid [periplasm]
- BiGG: 3 hydroxy  5Z  tetradecenic acid [cytosol] = 3 hydroxy  5Z  tetradecenic acid [periplasm]

Names: R 3 hydroxy 5Z tetradecenic acid exchange; R 3 Hydroxy acid transport diffusion C141d5 extracellularperiplasm; R 3 Hydroxy acid transport diffusion C141 periplasm

Source identifiers: BiGG EX_R_3htd5e_e, BiGG RHA141d5tex, BiGG RHA141d5tpp
MetaNetX MNXR156660
